Reaction: Periplasmic O antigen group O:66 polysaccharide with a very long chain length (100 repeat units) + 99 undecaprenyl diphosphate = 100 Cytoplasmic O antigen group O:66 repeat unit on undecaprenyl diphosphate carrier
Not balanced or not checked.

The same reaction in each source database:
- BiGG: 99 Undecaprenyl diphosphate + Periplasmic O antigen group O:66 polysaccharide with a very long chain length (100 repeat units) = 100 Cytoplasmic O antigen group O:66 repeat unit on undecaprenyl diphosphate carrier

Names: O-antigen group O:66 polymerase yielding a very long O antigen chain length (100 repeat units)

Source identifiers: BiGG OA66PVL
MetaNetX MNXR160096
